RHEA:47004: protein-serine/threonine phosphatase (part 1 of 2)

Enzyme classification: EC 3.1.3.16, protein-serine/threonine phosphatase
Equation: O-phospho-L-threonyl-[protein] + H2O = L-threonyl-[protein] + phosphate
Left side:
- O-phospho-L-threonyl-[protein]: GENERIC:11605; reactive part O-phospho-L-threonine residue (CHEBI:61977)
- H2O [water]: CHEBI:15377; formula H2O, charge 0; SMILES O
Right side:
- L-threonyl-[protein]: GENERIC:11060; reactive part L-threonine residue (CHEBI:30013)
- phosphate [hydrogenphosphate]: CHEBI:43474; formula HO4P, charge -2; SMILES O=P([O-])([O-])O
Reaction SMILES (left to right): *N[C@H](C(*)=O)[C@@H](C)OP(=O)([O-])[O-].[H]O[H]>>*N[C@H](C(*)=O)[C@@H](C)O.O=P([O-])([O-])O
Status: approved, chemically balanced.
Gene Ontology function: GO:0004722 protein serine/threonine phosphatase activity
Cross-references: EcoCyc 3.1.3.16-RXN; MetaCyc 3.1.3.16-RXN; KEGG R00164
General form of 1 reaction(s):
- O-phospho-L-threonyl-[myosin light chain] + H2O = L-threonyl-[myosin light chain] + phosphate (RHEA:53988)

Enzymes curated in Swiss-Prot (761 proteins, 107 organisms):
- Arabidopsis thaliana (Mouse-ear cress): CPL5, RNA polymerase II C-terminal domain phosphatase-like 5 (F4JCB2; experimental; PMID:21231936); At5g26760, Putative RNA polymerase II subunit B1 CTD phosphatase RPAP2 homolog (F4K1B1); ABI2, Protein phosphatase 2C 77 (O04719; experimental; PMID:11882947); PP2A5, Serine/threonine-protein phosphatase PP2A-5 catalytic subunit (O04951); At2g34740, Probable protein phosphatase 2C 28 (O64583); At2g30170, Probable protein phosphatase 2C 26 (O64730); At1g09160, Probable protein phosphatase 2C 5 (O80492); At2g30020, Probable protein phosphatase 2C 25 (O80871); PPC4-2, Probable protein phosphatase 2C 21 (O81716); PP2C63, Probable protein phosphatase 2C 63 (O81760; by similarity); PLL1, Protein phosphatase 2C 29 (O82302); At4g32950, Probable protein phosphatase 2C 61 (O82637); TOPP7, Serine/threonine-protein phosphatase PP1 isozyme 7 (O82733; experimental; PMID:21222654); TOPP8, Serine/threonine-protein phosphatase PP1 isozyme 8 (O82734; experimental; PMID:21222654); TOPP1, Serine/threonine-protein phosphatase PP1 isozyme 1 (P30366; experimental; PMID:21222654); KAPP, Protein phosphatase 2C 70 (P46014); TOPP2, Serine/threonine-protein phosphatase PP1 isozyme 2 (P48482; experimental; PMID:21222654); TOPP3, Serine/threonine-protein phosphatase PP1 isozyme 3 (P48483; experimental; PMID:21222654); TOPP4, Serine/threonine-protein phosphatase PP1 isozyme 4 (P48484; experimental; PMID:21222654); TOPP5, Serine/threonine-protein phosphatase PP1 isozyme 5 (P48485; experimental; PMID:21222654); TOPP6, Serine/threonine-protein phosphatase PP1 isozyme 6 (P48486; experimental; PMID:21222654); PPX2, Serine/threonine-protein phosphatase PP-X isozyme 2 (P48528); PPX1, Serine/threonine-protein phosphatase PP-X isozyme 1 (P48529); PP2A4, Serine/threonine-protein phosphatase PP2A-4 catalytic subunit (P48578); ABI1, Protein phosphatase 2C 56 (P49597; experimental; PMID:10645425, PMID:8898906, PMID:9537523); PP2CA, Protein phosphatase 2C 37 (P49598); PPH1, Protein phosphatase 2C 57 (P49599; physiological direction left-to-right; experimental; PMID:20126264); PP2C27, Probable protein phosphatase 2C 27 (P93006; by sequence model); CPL4, RNA polymerase II C-terminal domain phosphatase-like 4 (Q00IB6); PP2A2, Serine/threonine-protein phosphatase PP2A-2 catalytic subunit (Q07098); PP2A1, Serine/threonine-protein phosphatase PP2A-1 catalytic subunit (Q07099); PP2A3, Serine/threonine-protein phosphatase PP2A-3 catalytic subunit (Q07100); PP2C42, Probable protein phosphatase 2C 42 (Q0V7V2; by similarity); PPC6-7, Probable protein phosphatase 2C 73 (Q0WRB2); At3g62260, Probable protein phosphatase 2C 49 (Q3EAF9); At5g24940, Probable protein phosphatase 2C 71 (Q4PSE8); PP2C67, Probable protein phosphatase 2C 67 (Q501F9; by similarity); PP2C64, Probable protein phosphatase 2C 64 (Q5PNS9; by similarity); CPL2, RNA polymerase II C-terminal domain phosphatase-like 2 (Q5YDB5; experimental; PMID:15388846); CPL1, RNA polymerase II C-terminal domain phosphatase-like 1 (Q5YDB6; experimental; PMID:12149434); PTPMT2, Phosphatidylglycerophosphate phosphatase PTPMT2 (Q6NKR2; by similarity); At5g01700, Probable protein phosphatase 2C 65 (Q6NKS1); PHS1, Dual specificity protein phosphatase PHS1 (Q75QN6); At3g06270, Probable protein phosphatase 2C 35 (Q7XJ53); PP2C68, Probable protein phosphatase 2C 68 (Q84JD5; by similarity); PAPP5, Serine/threonine-protein phosphatase 5 (Q84XU2); At4g03415, Probable protein phosphatase 2C 52 (Q8GY60); At1g78200, Probable protein phosphatase 2C 17 (Q8L7I4); BSL1, Serine/threonine-protein phosphatase BSL1 (Q8L7U5); At5g10740, Probable protein phosphatase 2C 69 (Q8LAY8); CPL3, RNA polymerase II C-terminal domain phosphatase-like 3 (Q8LL04; experimental; PMID:12149434); POL, Protein phosphatase 2C 32 (Q8RWN7); At1g07160, Probable protein phosphatase 2C 2 (Q8RX37); WIN2, Probable protein phosphatase 2C 59 (Q8RXV3); At1g79630, Probable protein phosphatase 2C 18 (Q8RXZ4); At1g43900, Probable protein phosphatase 2C 11 (Q8VZN9); At4g06599, Ubiquitin-like domain-containing CTD phosphatase (Q8W3M6; by similarity); At4g33500, Probable protein phosphatase 2C 62 (Q93V88); At3g63340, Probable protein phosphatase 2C 51 (Q93YS2); At4g28400, Probable protein phosphatase 2C 58 (Q93YW5); At2g40860/At2g40870, Protein kinase and PP2C-like domain-containing protein (Q940A2); At5g53140, Probable protein phosphatase 2C 76 (Q94AT1); PP2C6, Probable protein phosphatase 2C 48 (Q94CL8; by similarity); AHK4, Histidine kinase 4 (Q9C5U0); HAB1, Protein phosphatase 2C 16 (Q9CAJ0); At5g36250, Probable protein phosphatase 2C 74 (Q9FG61); SAG113, Probable protein phosphatase 2C 78 (Q9FIF5; by sequence model); PP2C79, Probable protein phosphatase 2C 79 (Q9FKX4; by similarity); AHG1, Probable protein phosphatase 2C 75 (Q9FLI3); PP7, Serine/threonine-protein phosphatase 7 (Q9FN02); At1g47380, Probable protein phosphatase 2C 12 (Q9FX08); At1g67820, Probable protein phosphatase 2C 14 (Q9FXE4); At3g15260, Probable protein phosphatase 2C 39 (Q9LDA7); FYPP3, Phytochrome-associated serine/threonine-protein phosphatase 3 (Q9LHE7; physiological direction left-to-right; experimental; PMID:22715043); PP2C38, Probable protein phosphatase 2C 38 (Q9LHJ9; experimental; PMID:27494702); At1g22280, Probable protein phosphatase 2C 9 (Q9LME4); At1g18030, Probable protein phosphatase 2C 8 (Q9LMT1); At1g48040, Probable protein phosphatase 2C 13 (Q9LNF4); MAIL3, Serine/threonine-protein phosphatase 7 long form homolog (Q9LNG5); HAB2, Protein phosphatase 2C 7 (Q9LNP9); AIP1, Protein phosphatase 2C 3 (Q9LNW3; physiological direction left-to-right; curator inference); PLL5, Probable protein phosphatase 2C 4 (Q9LQN6); PPC6-6, Probable protein phosphatase 2C 1 (Q9LR65); BSU1, Serine/threonine-protein phosphatase BSU1 (Q9LR78; experimental; PMID:14977918); At3g16800, Probable protein phosphatase 2C 41 (Q9LRZ4); At3g16560, Probable protein phosphatase 2C 40 (Q9LUS8); At3g17250, Probable protein phosphatase 2C 43 (Q9LUU7); At5g66720, Probable protein phosphatase 2C 80 (Q9LVQ8); PLL2, Probable protein phosphatase 2C 66 (Q9LZ86); At3g63320, Putative protein phosphatase 2C 50 (Q9M1V8); DSPTP1B, Dual specificity protein phosphatase 1B (Q9M8K7); PPC6-1, Probable protein phosphatase 2C 33 (Q9M8R7); At1g68410, Probable protein phosphatase 2C 15 (Q9M9C6); TOPP9, Serine/threonine-protein phosphatase PP1 isozyme 9 (Q9M9W3; experimental; PMID:21222654); At3g05640, Probable protein phosphatase 2C 34 (Q9M9W9); At1g34750, Probable protein phosphatase 2C 10 (Q9S9Z7); At1g16220, Probable protein phosphatase 2C 6 (Q9SA22); At3g51470, Probable protein phosphatase 2C 47 (Q9SD02); PP2C46, Probable protein phosphatase 2C 46 (Q9SD12; by similarity); BSL3, Serine/threonine-protein phosphatase BSL3 (Q9SHS7); PPC3-1.2, Probable protein phosphatase 2C 20 (Q9SIU8); BSL2, Serine/threonine-protein phosphatase BSL2 (Q9SJF0); At2g20050/At2g20040, Protein phosphatase 2C and cyclic nucleotide-binding/kinase domain-containing protein (Q9SL76); At2g25620, Probable protein phosphatase 2C 22 (Q9SLA1); PLL3, Probable protein phosphatase 2C 36 (Q9SR24); At4g08260, Putative protein phosphatase 2C 53 (Q9SUF4); At4g16580, Probable protein phosphatase 2C 55 (Q9SUK9); FYPP1, Phytochrome-associated serine/threonine-protein phosphatase 1 (Q9SX52; physiological direction left-to-right; experimental; PMID:22715043); At4g31860, Probable protein phosphatase 2C 60 (Q9SZ53); At4g11040, Probable protein phosphatase 2C 54 (Q9T010); PP2C5, Probable protein phosphatase 2C 30 (Q9XEE8); At5g26010, Probable protein phosphatase 2C 72 (Q9XGZ9); PTPMT1, Phosphatidylglycerophosphate phosphatase PTPMT1 (Q9ZQP1; by similarity); DSPTP1, Dual specificity protein phosphatase 1 (Q9ZR37); PLL4, Probable protein phosphatase 2C 23 (Q9ZV25); At2g29380, Probable protein phosphatase 2C 24 (Q9ZW21)
- Bos taurus (Bovine): PPM1L, Protein phosphatase 1L (A5PJZ2); PPP4C, Serine/threonine-protein phosphatase 4 catalytic subunit (A6H772; by similarity); RPAP2, Putative RNA polymerase II subunit B1 CTD phosphatase RPAP2 (F6RRD7); PPM1A, Protein phosphatase 1A (O62829); PPM1B, Protein phosphatase 1B (O62830); DUSP29, Dual specificity phosphatase 29 (P0C591; by similarity); PPP3CA, Protein phosphatase 3 catalytic subunit alpha (P48452; experimental; PMID:1328240, PMID:15967565, PMID:16411749, PMID:1715244); PPP1CC, Serine/threonine-protein phosphatase PP1-gamma catalytic subunit (P61287; by similarity); PPP2CA, Serine/threonine-protein phosphatase 2A catalytic subunit alpha isoform (P67774; by similarity); PPM1G, Protein phosphatase 1G (P79126; physiological direction left-to-right; by similarity); DUSP10, Dual specificity protein phosphatase 10 (Q0IID7; by similarity); ILKAP, Integrin-linked kinase-associated serine/threonine phosphatase 2C (Q0IIF0); PPP2CB, Serine/threonine-protein phosphatase 2A catalytic subunit beta isoform (Q0P594; physiological direction left-to-right; by similarity); SSU72, RNA polymerase II subunit A C-terminal domain phosphatase SSU72 (Q17QI2); DUSP26, Dual specificity protein phosphatase 26 (Q17QJ3); DUSP14, Dual specificity protein phosphatase 14 (Q17QM8); CTDNEP1, CTD nuclear envelope phosphatase 1 (Q1RMV9); DUSP6, Dual specificity protein phosphatase 6 (Q2KJ36); UBLCP1, Ubiquitin-like domain-containing CTD phosphatase 1 (Q2KJD7; by similarity); PPP1CB, Serine/threonine-protein phosphatase PP1-beta catalytic subunit (Q3SWW9); PPP1CA, Serine/threonine-protein phosphatase PP1-alpha catalytic subunit (Q3T0E7; by similarity); CPPED1, Serine/threonine-protein phosphatase CPPED1 (Q58DC0); DUSP18, Dual specificity protein phosphatase 18 (Q5BIP9; by similarity)
- Caenorhabditis elegans: pef-1, Serine/threonine-protein phosphatase with EF-hands pef-1 (G5EBX9; by sequence model); daf-18, Phosphatidylinositol 3,4,5-trisphosphate 3-phosphatase and dual-specificity protein phosphatase daf-18 (G5EE01; by similarity); let-92, Serine/threonine-protein phosphatase 2A catalytic subunit (G5EGK8; by sequence model); gsp-3, Serine/threonine-protein phosphatase PP1-gamma (O02658; by sequence model); rpap-2, Putative RNA polymerase II subunit B1 CTD phosphatase rpap-2 (P30641); C06A1.3, Putative serine/threonine-protein phosphatase C06A1.3 (P48458); C23G10.1, Serine/threonine-protein phosphatase C23G10.1 (P48459; by similarity); C27B7.6, Putative serine/threonine-protein phosphatase C27B7.6 (P48460); gsp-2, Serine/threonine-protein phosphatase PP1-beta (P48727; curator inference; PMID:30921322); fem-2, Protein phosphatase fem-2 (P49594; experimental; PMID:11559703, PMID:23760267, PMID:8824590); ppm-1.G, Protein phosphatase ppm-1.G (P49595; physiological direction left-to-right; by similarity); ppm-2, Probable protein phosphatase 2C T23F11.1 (P49596); gsp-4, Serine/threonine-protein phosphatase PP1-delta (P91420; by sequence model); pgam-5, Serine/threonine-protein phosphatase Pgam5, mitochondrial (Q09422; by similarity); pph-6, Serine/threonine-protein phosphatase 6 catalytic subunit (Q09496; by similarity); phlp-2, Protein phosphatase PHLPP-like protein (Q09564; by similarity); tax-6, Serine/threonine-protein phosphatase 2B catalytic subunit (Q0G819; experimental; PMID:12221132, PMID:16481400, PMID:22300764, PMID:23805378); ppm-1.A, Protein phosphatase ppm-1.A (Q19775; by sequence model); cnep-1, CTD nuclear envelope phosphatase 1 homolog (Q20432); ssup-72, RNA polymerase II subunit A C-terminal domain phosphatase ssup-72 (Q22453; by similarity); gsp-1, Serine/threonine-protein phosphatase PP1-alpha (Q27497; by similarity); scpl-1, CTD small phosphatase-like protein 1 (Q8T3G2; curator inference; PMID:18337465); fcp-1, RNA polymerase II subunit A C-terminal domain phosphatase (Q95QG8; curator inference; PMID:17291483, PMID:23903194); pph-5, Serine/threonine-protein phosphatase 5 (Q9NES8; experimental; PMID:23569206, PMID:26593036); pph-4.2, Serine/threonine-protein phosphatase 4 catalytic subunit 2 (Q9XTT8; by similarity); pph-4.1, Serine/threonine-protein phosphatase 4 catalytic subunit 1 (Q9XW79; by similarity); lip-1, Dual specificity protein phosphatase lip-1 (V6CIV8; curator inference; PMID:21901106)
- Candida albicans (strain SC5314 / ATCC MYA-2876) (Yeast): SIT4, Serine/threonine-protein phosphatase SIT4 (Q59KY8); PPG1, Serine/threonine-protein phosphatase PP2A-like PPG1 (Q5A6B6; experimental; PMID:25326520)
- Dictyostelium discoideum (Social amoeba): spnA, Protein spalten (O15743); pppB, Serine/threonine-protein phosphatase PP1 (O15757); DDB_G0283417, Probable dual specificity protein phosphatase DDB_G0283417 (Q54R42; by similarity); pho2B, Protein phosphatase 2A catalytic subunit B (Q54RD6; curator inference; PMID:20493808); DDB_G0282105, Probable protein phosphatase DDB_G0282105 (Q54T01); DDB_G0281963, Probable dual specificity protein phosphatase DDB_G0281963 (Q54T76); DDB_G0279461, Probable protein phosphatase DDB_G0279461 (Q54WS9); mpl3, MAP kinase phosphatase with leucine-rich repeats protein 3 (Q54Y32); DDB_G0273199, Probable rhodanese domain-containing dual specificity protein phosphatase (Q556Y8); ssu72, RNA polymerase II subunit A C-terminal domain phosphatase SSU72 (Q558Z3); DDB_G0271350, Probable dual specificity protein phosphatase DDB_G0271350 (Q55BI8); mpl1, MAP kinase phosphatase with leucine-rich repeats protein 1 (Q55CS7); mpl2, MAP kinase phosphatase with leucine-rich repeats protein 2 (Q55CS8); DDB_G0269404, Probable dual specificity protein phosphatase DDB_G0269404 (Q55E39); canA, Serine/threonine-protein phosphatase 2B catalytic subunit (Q7YSW8; experimental; PMID:10608845, PMID:11352578, PMID:8681950, PMID:9765812); pteN, Phosphatidylinositol 3,4,5-trisphosphate 3-phosphatase and dual-specificity protein phosphatase PTEN (Q8T9S7; physiological direction left-to-right; by similarity); ppp6c, Serine/threonine-protein phosphatase 6 catalytic subunit (Q9U9A3); fcpA, Probable C-terminal domain small phosphatase (Q9XYL0); pho2a, Serine/threonine-protein phosphatase 2A catalytic subunit A (Q9XZE5); ppp4c, Serine/threonine-protein phosphatase 4 catalytic subunit (Q9Y0B7)
- Drosophila melanogaster (Fruit fly): CG34183, Putative RNA polymerase II subunit B1 CTD phosphatase RPAP2 homolog (A8DYY5); Pgam5, Serine/threonine-protein phosphatase Pgam5, mitochondrial (O46084; experimental; PMID:19590015); Pp4-19C, Serine/threonine-protein phosphatase 4 catalytic subunit (O76932); PpY-55A, Serine/threonine-protein phosphatase PP-Y (P11612); Pp1-87B, Serine/threonine-protein phosphatase alpha-2 isoform (P12982; experimental; PMID:18412953); mts, Serine/threonine-protein phosphatase PP2A (P23696; experimental; PMID:32966759, PMID:37995689); rdgC, Serine/threonine-protein phosphatase rdgC (P40421); CanA1, Serine/threonine-protein phosphatase 2B catalytic subunit 1 (P48456; by similarity); Pp1alpha-96A, Serine/threonine-protein phosphatase alpha-1 isoform (P48461); flw, Serine/threonine-protein phosphatase beta isoform (P48462; experimental; PMID:18412953); Pp1-13C, Serine/threonine-protein phosphatase alpha-3 isoform (Q05547); PpV, Serine/threonine-protein phosphatase 6 catalytic subunit (Q27884); Pp2B-14D, Serine/threonine-protein phosphatase 2B catalytic subunit 2 (Q27889); ssh, Protein phosphatase Slingshot (Q6NN85); CG10417, Probable protein phosphatase CG10417 (Q7K4Q5); PTPMT1, Phosphatidylglycerophosphatase and protein-tyrosine phosphatase 1 (Q86BN8; physiological direction left-to-right); fig, Protein phosphatase PTC7 homolog fig (Q9VAH4); Phlpp, Protein phosphatase PHLPP-like protein (Q9VJ07); Dd, CTD nuclear envelope phosphatase 1 homolog (Q9VRG7); Mkp3, Dual specificity protein phosphatase Mpk3 (Q9VVW5; experimental; PMID:11742539, PMID:15033693); MKP-4, Dual specificity protein phosphatase MPK-4 (Q9VWF4; experimental; PMID:18456458); CanA-14F, Serine/threonine-protein phosphatase 2B catalytic subunit 3 (Q9VXF1); Ublcp1, Ubiquitin-like domain-containing CTD phosphatase 1 (Q9XZ16; by similarity)
- Escherichia coli (strain K12): pphA, Serine/threonine-protein phosphatase 1 (P55798); pphB, Serine/threonine-protein phosphatase 2 (P55799); pphC, Serine/threonine-protein phosphatase 3 (P76395; experimental; PMID:29967116)
- Gallus gallus (Chicken): DUSP29, Dual specificity phosphatase 29 (P0C597; by similarity); PPP2CA, Serine/threonine-protein phosphatase 2A catalytic subunit alpha isoform (P48463; by similarity); PPP1CB, Serine/threonine-protein phosphatase PP1-beta catalytic subunit (P62207; experimental; PMID:1336455); CTDSPL2, CTD small phosphatase-like protein 2 (Q5F3Z7; physiological direction left-to-right; by similarity); UBLCP1, Ubiquitin-like domain-containing CTD phosphatase 1 (Q5ZJJ8; by similarity); SSU72, RNA polymerase II subunit A C-terminal domain phosphatase SSU72 (Q5ZJQ7); NFI1, CTD small phosphatase-like protein (Q9PTJ6); DUSP4, Dual specificity protein phosphatase 4 (Q9PW71; by similarity); EYA1, Protein phosphatase EYA1 (Q9YHA0; by similarity)
- Homo sapiens (Human): SSU72L1, RNA polymerase II subunit A C-terminal domain phosphatase SSU72 like protein 1 (A0A1W2PQ27; by similarity); SSU72L5, RNA polymerase II subunit A C-terminal domain phosphatase SSU72 like protein 5 (A0A1W2PQ64; by similarity); SSU72L4, RNA polymerase II subunit A C-terminal domain phosphatase SSU72 like protein 4 (A0A1W2PQC6; by similarity); SSU72L2, RNA polymerase II subunit A C-terminal domain phosphatase SSU72 like protein 2 (A0A1W2PQD8; by similarity); SSU72L3, RNA polymerase II subunit A C-terminal domain phosphatase SSU72 like protein 3 (A0A1W2PQJ5; by similarity); SSU72L6, RNA polymerase II subunit A C-terminal domain phosphatase SSU72 like protein 6 (A0A1W2PR75; by similarity); CDC14C, Dual specificity protein phosphatase CDC14C (A4D256); PPP6C, Serine/threonine-protein phosphatase 6 catalytic subunit (O00743; experimental; PMID:17079228, PMID:29053956); CTDSP2, Carboxy-terminal domain RNA polymerase II polypeptide A small phosphatase 2 (O14595); PPEF1, Serine/threonine-protein phosphatase with EF-hands 1 (O14829; physiological direction left-to-right; curator inference; PMID:9430683); PPEF2, Serine/threonine-protein phosphatase with EF-hands 2 (O14830); CTDSPL, CTD small phosphatase-like protein (O15194); PPM1D, Protein phosphatase 1D (O15297); PPM1G, Protein phosphatase 1G (O15355; physiological direction left-to-right; by similarity); PHLPP1, PH domain leucine-rich repeat-containing protein phosphatase 1 (O60346; physiological direction left-to-right; experimental; PMID:15808505, PMID:24892992); CDC14B, Dual specificity protein phosphatase CDC14B (O60729; experimental; PMID:12134069); PPM1B, Protein phosphatase 1B (O75688); DUSP14, Dual specificity protein phosphatase 14 (O95147); EPM2A, Laforin (O95278; curator inference; PMID:11001928); CTDNEP1, CTD nuclear envelope phosphatase 1 (O95476); PPP3CB, Serine/threonine-protein phosphatase 2B catalytic subunit beta isoform (P16298; experimental; PMID:19154138, PMID:26794871); DUSP1, Dual specificity protein phosphatase 1 (P28562; by similarity); PPM1A, Protein phosphatase 1A (P35813; experimental; PMID:30267671); PPP1CC, Serine/threonine-protein phosphatase PP1-gamma catalytic subunit (P36873; experimental; PMID:15280359); PPP3CC, Serine/threonine-protein phosphatase 2B catalytic subunit gamma isoform (P48454; experimental; PMID:19154138); PPM1F, Protein phosphatase 1F (P49593); DUSP3, Dual specificity protein phosphatase 3 (P51452; experimental; PMID:11863439); PPP5C, Serine/threonine-protein phosphatase 5 (P53041; physiological direction left-to-right; experimental; PMID:14734805, PMID:14764652, PMID:15546861, PMID:16790549, PMID:19176521, PMID:23102700); PTEN, Phosphatidylinositol 3,4,5-trisphosphate 3-phosphatase and dual-specificity protein phosphatase PTEN (P60484; physiological direction left-to-right; experimental; PMID:9256433); PPP4C, Serine/threonine-protein phosphatase 4 catalytic subunit (P60510; experimental; PMID:18347064, PMID:18614045, PMID:18758438, PMID:20154705); PPP1CA, Serine/threonine-protein phosphatase PP1-alpha catalytic subunit (P62136; experimental; PMID:26083323, PMID:31677974, PMID:39603239, PMID:39603240); PPP1CB, Serine/threonine-protein phosphatase PP1-beta catalytic subunit (P62140); PPP2CB, Serine/threonine-protein phosphatase 2A catalytic subunit beta isoform (P62714; physiological direction left-to-right; curator inference; PMID:10318862); PPP2CA, Serine/threonine-protein phosphatase 2A catalytic subunit alpha isoform (P67775; experimental; PMID:30595372, PMID:30611118, PMID:33243860, PMID:34004147); DUSP2, Dual specificity protein phosphatase 2 (Q05923; physiological direction left-to-right; experimental; PMID:8107850); CTDSPL2, CTD small phosphatase-like protein 2 (Q05D32; physiological direction left-to-right; experimental; PMID:28851713); PPP3CA, Protein phosphatase 3 catalytic subunit alpha (Q08209; experimental; PMID:15671020, PMID:18838687, PMID:19154138, PMID:23468591, PMID:31375679, PMID:26248042); DUSP4, Dual specificity protein phosphatase 4 (Q13115; experimental; PMID:7535768); DUSP8, Dual specificity protein phosphatase 8 (Q13202); CDKN3, Cyclin-dependent kinase inhibitor 3 (Q16667; physiological direction left-to-right; experimental; PMID:7569954); DUSP5, Dual specificity protein phosphatase 5 (Q16690; experimental; PMID:7961985); DUSP6, Dual specificity protein phosphatase 6 (Q16828; experimental; PMID:8670865); DUSP7, Dual specificity protein phosphatase 7 (Q16829; experimental; PMID:9788880); DUSP28, Dual specificity phosphatase 28 (Q4G0W2); PPM1J, Protein phosphatase 1J (Q5JR12); PPM1L, Protein phosphatase 1L (Q5SGD2); DUSP29, Dual specificity phosphatase 29 (Q68J44; experimental; PMID:17498703); DUSP13A, Dual specificity protein phosphatase 13A (Q6B8I1; curator inference; PMID:15252030); PHLPP2, PH domain leucine-rich repeat-containing protein phosphatase 2 (Q6ZVD8; physiological direction left-to-right; experimental; PMID:17386267, PMID:24892992); SSH2, Protein phosphatase Slingshot homolog 2 (Q76I76); RPAP2, Putative RNA polymerase II subunit B1 CTD phosphatase RPAP2 (Q8IXW5); PPM1N, Probable protein phosphatase 1N (Q8N819); DUSP18, Dual specificity protein phosphatase 18 (Q8NEJ0; experimental; PMID:12408986, PMID:12591617); PPTC7, Protein phosphatase PTC7 homolog (Q8NI37; experimental; PMID:30267671); SSH3, Protein phosphatase Slingshot homolog 3 (Q8TE77); DUSP19, Dual specificity protein phosphatase 19 (Q8WTR2; physiological direction left-to-right; experimental; PMID:12479873); PTPMT1, Phosphatidylglycerophosphatase and protein-tyrosine phosphatase 1 (Q8WUK0; physiological direction left-to-right; by similarity); UBLCP1, Ubiquitin-like domain-containing CTD phosphatase 1 (Q8WVY7; experimental; PMID:15883030, PMID:28539385); PPM1E, Protein phosphatase 1E (Q8WY54); SSH1, Protein phosphatase Slingshot homolog 1 (Q8WYL5); PGAM5, Serine/threonine-protein phosphatase PGAM5, mitochondrial (Q96HS1; experimental; PMID:19590015); PPM1M, Protein phosphatase 1M (Q96MI6; by sequence model); EYA1, Protein phosphatase EYA1 (Q99502; experimental; PMID:19234442); DUSP9, Dual specificity protein phosphatase 9 (Q99956); CPPED1, Serine/threonine-protein phosphatase CPPED1 (Q9BRF8; experimental; PMID:23799035); DUSP26, Dual specificity protein phosphatase 26 (Q9BV47); DUSP23, Dual specificity protein phosphatase 23 (Q9BVJ7); DUSP16, Dual specificity protein phosphatase 16 (Q9BY84); CTDSP1, Carboxy-terminal domain RNA polymerase II polypeptide A small phosphatase 1 (Q9GZU7; experimental; PMID:12721286, PMID:17157258); ILKAP, Integrin-linked kinase-associated serine/threonine phosphatase 2C (Q9H0C8); DUSP15, Dual specificity protein phosphatase 15 (Q9H1R2); DUSP21, Dual specificity protein phosphatase 21 (Q9H596; by similarity); SSU72, RNA polymerase II subunit A C-terminal domain phosphatase SSU72 (Q9NP77; experimental; PMID:20861839, PMID:23070812); DUSP22, Dual specificity protein phosphatase 22 (Q9NRW4; experimental; PMID:38225265); DUSP13B, Dual specificity protein phosphatase 13B (Q9UII6; by similarity); PPM1H, Protein phosphatase 1H (Q9ULR3); CDC14A, Dual specificity protein phosphatase CDC14A (Q9UNH5); DUSP12, Dual specificity protein phosphatase 12 (Q9UNI6; by similarity); CTDP1, RNA polymerase II subunit A C-terminal domain phosphatase (Q9Y5B0); DUSP10, Dual specificity protein phosphatase 10 (Q9Y6W6; experimental; PMID:16806267, PMID:22375048)
- Mus musculus (Mouse): Pten, Phosphatidylinositol 3,4,5-trisphosphate 3-phosphatase and dual-specificity protein phosphatase PTEN (O08586; physiological direction left-to-right; by similarity); Dusp8, Dual specificity protein phosphatase 8 (O09112); Ppef2, Serine/threonine-protein phosphatase with EF-hands 2 (O35385); Ppef1, Serine/threonine-protein phosphatase with EF-hands 1 (O35655; physiological direction left-to-right; by similarity); Dusp1, Dual specificity protein phosphatase 1 (P28563; experimental; PMID:8221888, PMID:8355678); Ppm1b, Protein phosphatase 1B (P36993); Ppp3cb, Serine/threonine-protein phosphatase 2B catalytic subunit beta isoform (P48453; by similarity); Ppp3cc, Serine/threonine-protein phosphatase 2B catalytic subunit gamma isoform (P48455; by similarity); Ppm1a, Protein phosphatase 1A (P49443); Ctdspl, CTD small phosphatase-like protein (P58465); Ctdsp1, Carboxy-terminal domain RNA polymerase II polypeptide A small phosphatase 1 (P58466); Ppp1ca, Serine/threonine-protein phosphatase PP1-alpha catalytic subunit (P62137; by similarity); Ppp1cb, Serine/threonine-protein phosphatase PP1-beta catalytic subunit (P62141); Ppp2cb, Serine/threonine-protein phosphatase 2A catalytic subunit beta isoform (P62715; physiological direction left-to-right; by similarity); Ppp1cc, Serine/threonine-protein phosphatase PP1-gamma catalytic subunit (P63087; by similarity); Ppp3ca, Protein phosphatase 3 catalytic subunit alpha (P63328; experimental; PMID:26794871, PMID:7791792); Ppp2ca, Serine/threonine-protein phosphatase 2A catalytic subunit alpha isoform (P63330; physiological direction left-to-right; by similarity); Ppp4c, Serine/threonine-protein phosphatase 4 catalytic subunit (P97470; by similarity); Eya1, Protein phosphatase EYA1 (P97767; experimental; PMID:14628052); Dusp2, Dual specificity protein phosphatase 2 (Q05922; physiological direction left-to-right; experimental; PMID:16288922); Ppm1j, Protein phosphatase 1J (Q149T7); Ctdnep1, CTD nuclear envelope phosphatase 1 (Q3TP92); Ppm1h, Protein phosphatase 1H (Q3UYC0); Ssh2, Protein phosphatase Slingshot homolog 2 (Q5SW75); Ppp5c, Serine/threonine-protein phosphatase 5 (Q60676; physiological direction left-to-right; experimental; PMID:21994940); Ppm1g, Protein phosphatase 1G (Q61074; physiological direction left-to-right; by similarity); Ptpmt1, Phosphatidylglycerophosphatase and protein-tyrosine phosphatase 1 (Q66GT5; physiological direction left-to-right; by similarity); Dusp13a, Dual specificity protein phosphatase 13A (Q6B8I0; by similarity); Cdc14a, Dual specificity protein phosphatase CDC14A (Q6GQT0); Dusp23, Dual specificity protein phosphatase 23 (Q6NT99; experimental; PMID:15281913); Pptc7, Protein phosphatase PTC7 homolog (Q6NVE9; by similarity); Cdc14b, Dual specificity protein phosphatase CDC14B (Q6PFY9); Ssh1, Protein phosphatase Slingshot homolog 1 (Q76I79); Ctdp1, RNA polymerase II subunit A C-terminal domain phosphatase (Q7TSG2); Ppm1e, Protein phosphatase 1E (Q80TL0); Cdkn3, Cyclin-dependent kinase inhibitor 3 (Q810P3); Cpped1, Serine/threonine-protein phosphatase CPPED1 (Q8BFS6); Dusp4, Dual specificity protein phosphatase 4 (Q8BFV3; by similarity); Ctdspl2, CTD small phosphatase-like protein 2 (Q8BG15; physiological direction left-to-right; experimental; PMID:38886174); Ppm1n, Probable protein phosphatase 1N (Q8BGL1); Ublcp1, Ubiquitin-like domain-containing CTD phosphatase 1 (Q8BGR9; by similarity); Ppm1l, Protein phosphatase 1L (Q8BHN0); Dusp29, Dual specificity phosphatase 29 (Q8BK84; by similarity); Dusp28, Dual specificity phosphatase 28 (Q8BTR5); Ppm1m, Protein phosphatase 1M (Q8BU27; by sequence model); Ctdsp2, Carboxy-terminal domain RNA polymerase II polypeptide A small phosphatase 2 (Q8BX07); Pgam5, Serine/threonine-protein phosphatase PGAM5, mitochondrial (Q8BX10; by similarity); Phlpp2, PH domain leucine-rich repeat-containing protein phosphatase 2 (Q8BXA7; physiological direction left-to-right; by similarity); Ppm1f, Protein phosphatase 1F (Q8CGA0); Phlpp1, PH domain leucine-rich repeat-containing protein phosphatase 1 (Q8CHE4; physiological direction left-to-right; by similarity); Ssh3, Protein phosphatase Slingshot homolog 3 (Q8K330); Dusp19, Dual specificity protein phosphatase 19 (Q8K4T5; physiological direction left-to-right; by similarity); Ilkap, Integrin-linked kinase-associated serine/threonine phosphatase 2C (Q8R0F6); Dusp15, Dual specificity protein phosphatase 15 (Q8R4V2); Rpap2, Putative RNA polymerase II subunit B1 CTD phosphatase Rpap2 (Q8VC34); Dusp18, Dual specificity protein phosphatase 18 (Q8VE01; experimental; PMID:18385140); Dusp7, Dual specificity protein phosphatase 7 (Q91Z46; experimental; PMID:27783954); Dusp22, Dual specificity protein phosphatase 22 (Q99N11; by similarity); Ppp6c, Serine/threonine-protein phosphatase 6 catalytic subunit (Q9CQR6; by similarity); Ssu72, RNA polymerase II subunit A C-terminal domain phosphatase SSU72 (Q9CY97); Dusp12, Dual specificity protein phosphatase 12 (Q9D0T2; by similarity); Dusp26, Dual specificity protein phosphatase 26 (Q9D700); Dusp3, Dual specificity protein phosphatase 3 (Q9D7X3); Dusp21, Dual specificity phosphatase 21 (Q9D9D8; experimental; PMID:18385140); Dusp6, Dual specificity protein phosphatase 6 (Q9DBB1); Dusp10, Dual specificity protein phosphatase 10 (Q9ESS0; by similarity); Dusp14, Dual specificity protein phosphatase 14 (Q9JLY7); Dusp13b, Dual specificity protein phosphatase 13B (Q9QYJ7; experimental; PMID:10585869); Ppm1d, Protein phosphatase 1D (Q9QZ67); Epm2a, Laforin (Q9WUA5)
- Mycobacterium tuberculosis (strain ATCC 25618 / H37Rv): ptpB, Triple specificity protein phosphatase PtpB (I6WXK4; physiological direction left-to-right; experimental; PMID:17584180); serB2, Phosphoserine phosphatase SerB2 (O53289; experimental; PMID:26984196); pstP, Serine/threonine protein phosphatase PstP (P9WHW5; experimental; PMID:12950916, PMID:14575702, PMID:15967413); Rv1364c, Multidomain regulatory protein Rv1364c (P9WLZ7; by sequence model)
- Oryctolagus cuniculus (Rabbit): PPP4C, Serine/threonine-protein phosphatase 4 catalytic subunit (P11084); PPP2CB, Serine/threonine-protein phosphatase 2A catalytic subunit beta isoform (P11611; physiological direction left-to-right; by similarity); PPM1A, Protein phosphatase 1A (P35814); PPP5C, Serine/threonine-protein phosphatase 5 (P55739; physiological direction left-to-right; experimental; PMID:9000529); PPP1CA, Serine/threonine-protein phosphatase PP1-alpha catalytic subunit (P62139; by similarity); PPP1CB, Serine/threonine-protein phosphatase PP1-beta catalytic subunit (P62143; experimental; PMID:1336456); PPP2CA, Serine/threonine-protein phosphatase 2A catalytic subunit alpha isoform (P67777; by similarity)
- Oryza sativa subsp. japonica (Rice): Os02g0599200, Probable protein phosphatase 2C 18 (A3A8Q4); Os02g0606900, Probable protein phosphatase 2C 21 (A3A8W2); Os02g0607500, Putative protein phosphatase 2C 22 (A3A8W6); Os05g0111800, Putative protein phosphatase 2C 46 (A3AZ89); PP2A4, Serine/threonine-protein phosphatase PP2A-4 catalytic subunit (A3C4N5); Os11g0586001, Putative protein phosphatase 2C 76 (A3CCP9); Os03g0268000, Serine/threonine-protein phosphatase PP1 (P48489); Os07g0516100, Putative protein phosphatase 2C 63 (Q0D629); Os07g0507000, Probable protein phosphatase 2C 62 (Q0D673); PP2A1, Serine/threonine-protein phosphatase PP2A-1 catalytic subunit (Q0DBD3); Os06g0526800, Probable protein phosphatase 2C 56 (Q0DBU3); Os02g0599700, Probable protein phosphatase 2C 19 (Q0DZT4); PP2A3, Serine/threonine-protein phosphatase PP2A-3 catalytic subunit (Q0E2S4); PP2C68, Probable protein phosphatase 2C 68 (Q0J2L7); Os09g0314400, Probable protein phosphatase 2C 67 (Q0J2R1); Os04g0609600, Probable protein phosphatase 2C 44 (Q0JAA0); Os01g0618200, Probable protein phosphatase 2C 7 (Q0JL75); PP2C06, Probable protein phosphatase 2C 6 (Q0JLP9; curator inference); Os01g0513100, Probable protein phosphatase 2C 3 (Q0JMD4); PP2A2, Serine/threonine-protein phosphatase PP2A-2 catalytic subunit (Q10BT5); Os03g0301700, Probable protein phosphatase 2C 33 (Q10MN6); Os03g0292100, Probable protein phosphatase 2C 32 (Q10MX1); Os03g0275100, Probable protein phosphatase 2C 31 (Q10NB9); BIPP2C1, Probable protein phosphatase 2C BIPP2C1 (Q10QL5); Os03g0137200, Probable protein phosphatase 2C 28 (Q10S32); BSL2, Serine/threonine-protein phosphatase BSL2 homolog (Q2QM47); Os12g0580900, Probable protein phosphatase 2C 78 (Q2QN36); Os12g0198200, Probable protein phosphatase 2C 77 (Q2QWE3); Os11g0417400, Probable protein phosphatase 2C 75 (Q2R637); Os11g0109000, Probable protein phosphatase 2C 73 (Q2RBJ6); Os10g0370000, Probable protein phosphatase 2C 71 (Q339D2); Os11g0242200, Probable protein phosphatase 2C 74 (Q53Q11); Os01g0541900, Protein kinase and PP2C-like domain-containing protein (Q5JJY4); Os01g0552300, Probable protein phosphatase 2C 5 (Q5JKN1); Os01g0846300, Probable protein phosphatase 2C 9 (Q5N9N2); Os06g0179700, Probable protein phosphatase 2C 54 (Q5SMK6); Os01g0656200, Probable protein phosphatase 2C 8 (Q5SN75); Os06g0698300, Probable protein phosphatase 2C 59 (Q5Z6F5); Os06g0717800, Probable protein phosphatase 2C 60 (Q5Z8P0); BSL1, Serine/threonine-protein phosphatase BSL1 homolog (Q60EX6); Os06g0526700, Probable protein phosphatase 2C 55 (Q652Z7); Os09g0558000, Probable protein phosphatase 2C 70 (Q653S3); Os05g0457200, Probable protein phosphatase 2C 49 (Q65XG6); PP2C51, Protein phosphatase 2C 51 (Q65XK7; experimental; PMID:28000033); Os09g0459600, Probable protein phosphatase 2C 69 (Q67J17); Os06g0651600, Probable protein phosphatase 2C 58 (Q67UP9); Os02g0149800, Probable protein phosphatase 2C 10 (Q67UX7); Os02g0799000, Probable protein phosphatase 2C 27 (Q69QZ0); Os06g0597200, Probable protein phosphatase 2C 57 (Q69VD9); Os05g0134200, Probable protein phosphatase 2C 47 (Q6AUQ4); Os05g0134300, Putative RNA polymerase II subunit B1 CTD phosphatase RPAP2 homolog (Q6AVZ9); PP2C13, Probable protein phosphatase 2C member 13, mitochondrial (Q6EN45); Os02g0180000, Probable protein phosphatase 2C 11 (Q6ETK3); Os02g0633900, Putative protein phosphatase 2C 24 (Q6H7J3); Os02g0633700, Putative protein phosphatase 2C 23 (Q6H7J4); Os02g0599150, Probable protein phosphatase 2C 17 (Q6K1U0); Os02g0599150, Probable protein phosphatase 2C 16 (Q6K1U4); Os02g0600000, Probable protein phosphatase 2C 20 (Q6K5I0); Os02g0471500, Probable protein phosphatase 2C 14 (Q6K6N7); Os05g0358500, Probable protein phosphatase 2C 48 (Q6L482); PP2C53, Protein phosphatase 2C 53 (Q6L4R7; experimental; PMID:26491145); Os05g0587100, Probable protein phosphatase 2C 52 (Q6L5C4); PP2C50, Protein phosphatase 2C 50 (Q6L5H6; experimental; PMID:28827170); Os02g0567200, Probable protein phosphatase 2C 15 (Q6YTI2); Os02g0224100, Probable protein phosphatase 2C 12 (Q6Z8B9); Os02g0690500, Probable protein phosphatase 2C 26 (Q6ZGY0); Os02g0685600, Probable protein phosphatase 2C 25 (Q6ZHC8); Os08g0500300, Probable protein phosphatase 2C 66 (Q6ZKL8); Os10g0544900, Probable protein phosphatase 2C 72 (Q7XCJ7); Os07g0114000, Probable protein phosphatase 2C 61 (Q7XHN8); Os04g0167900, Probable protein phosphatase 2C 37 (Q7XP01); Os04g0452000, Probable protein phosphatase 2C 41 (Q7XQU7); Os04g0659500, Probable protein phosphatase 2C 45 (Q7XR06); Os04g0449400, Probable protein phosphatase 2C 40 (Q7XTC7; by sequence model); Os04g0500900, Probable protein phosphatase 2C 42 (Q7XU84); Os04g0584300, Probable protein phosphatase 2C 43 (Q7XUC5); Os04g0403701, Probable protein phosphatase 2C 39 (Q7XVF9); Os04g0321800, Probable protein phosphatase 2C 38 (Q7XW27); Os03g0832400, Probable protein phosphatase 2C 36 (Q7Y138); PP2C30, Probable protein phosphatase 2C 30 (Q84JI0; curator inference); XB15, Protein phosphatase 2C 35 (Q84T94); Os03g0207400, Probable protein phosphatase 2C 29 (Q8H063); Os07g0646100, Probable protein phosphatase 2C 65 (Q8H2T0); Os07g0566200, Probable protein phosphatase 2C 64 (Q8H4S6); Os01g0164600, Probable protein phosphatase 2C 1 (Q942P9); BIPP2C2, Probable protein phosphatase 2C 34 (Q94H98); Os01g0295700, Probable protein phosphatase 2C 2 (Q9FYN7)
